Curated chemical-gene interactions, Comparative Toxicogenomics Database
Organism: Mus musculus

Interactions in context:
- the compound inhibits the reaction [Lipopolysaccharides results in increased phosphorylation of CHUK protein] (PMID 31850465)
- the compound inhibits the reaction [Lipopolysaccharides results in increased phosphorylation of IKBKB protein] (PMID 31850465)
- the compound inhibits the reaction [Lipopolysaccharides results in increased expression of IL1B mRNA] (PMID 31850465)
- the compound inhibits the reaction [Lipopolysaccharides results in increased secretion of IL1B protein] (PMID 31850465)
- the compound inhibits the reaction [Lipopolysaccharides results in increased expression of IL6 mRNA] (PMID 31850465)
- the compound inhibits the reaction [Lipopolysaccharides results in increased secretion of IL6 protein] (PMID 31850465)
- the compound inhibits the reaction [Lipopolysaccharides results in increased phosphorylation of NFKBIA protein] (PMID 31850465)
- the compound inhibits the reaction [Lipopolysaccharides results in increased expression of NOS2 mRNA] (PMID 31850465)
- the compound inhibits the reaction [Lipopolysaccharides results in increased expression of PTGS2 mRNA] (PMID 31850465)
- the compound inhibits the reaction [Lipopolysaccharides results in increased expression of PTGS2 protein] (PMID 31850465)
- the compound inhibits the reaction [Lipopolysaccharides results in increased phosphorylation of and results in increased localization of RELA protein] (PMID 31850465)
- the compound inhibits the reaction [Lipopolysaccharides results in increased expression of TNF mRNA] (PMID 31850465)
- the compound inhibits the reaction [Lipopolysaccharides results in increased secretion of TNF protein] (PMID 31850465)

Effects on cell and tissue processes:
- the compound inhibits the reaction [Lipopolysaccharides results in increased positive regulation of nitric oxide biosynthetic process], in RAW 264.7 Cells (PMID 31850465)

Compound: homoeriodictyol (MeSH C503231)
